Kinetic measurements of one enzymatic reaction
Bacillus subtilis: maltose-6'-phosphate glucosidase (EC 3.2.1.122), glvA (P54716). Source: Mechanism of GlvA from Bacillus subtilis: a detailed kinetic analysis of a 6-phospho-alpha-glucosidase from glycoside hydrolase family 4 (PMID 17676871).
  - forward direction; cofactor Mn2+, NAD+; rate law Michaelis-Menten; pH 7.5, 37 °C; kcat 0.52 s^-1, Km(4-Nitrophenyl beta-D-glucopyranoside 6-phosphate) 5.4e-05 M, kcat/Km(4-Nitrophenyl beta-D-glucopyranoside 6-phosphate) 9600 M^-1 s^-1, concentration(Mn2+) 0.001 M, concentration(unknown compound) 6.5e-08 M, concentration(NAD+) 0.0001 M
  - forward direction; cofactor Mn2+, NAD+; rate law Michaelis-Menten; pH 8.4, 37 °C; Km(4-Nitrophenyl beta-D-glucopyranoside 6-phosphate) 2.4e-05 M, kcat 0.34 s^-1, kcat/Km(4-Nitrophenyl beta-D-glucopyranoside 6-phosphate) 1.4e+04 M^-1 s^-1, concentration(Mn2+) 0.001 M, concentration(unknown compound) 6.5e-08 M, concentration(NAD+) 0.0001 M

Reaction: H2O + 4-Nitrophenyl beta-D-glucopyranoside 6-phosphate <-> beta-D-Glucose 6-phosphate + p-Nitrophenol (SABIO-RK)